Riboflavin biosynthesis in Verminephrobacter eiseniae (strain EF01-2)

Class: Cofactor biosynthesis

Sub-pathway: riboflavin from 2-hydroxy-3-oxobutyl phosphate and 5-amino-6-(D-ribitylamino)uracil
Step 1 of 2: 6,7-dimethyl-8-ribityllumazine synthase, gene ribH (Veis_4792), UniProt A1WS77, EC 2.5.1.78
  (2S)-2-hydroxy-3-oxobutyl phosphate + 5-amino-6-(D-ribitylamino)uracil = 6,7-dimethyl-8-(1-D-ribityl)lumazine + phosphate + 2 H2O + H(+) [RHEA:26152]
  Evidence for the pathway: by sequence model
